enabled by YIL161W Scer
GO-CAM causal activity model. Organism: Saccharomyces cerevisiae S288C.

Activities:
1. protein binding, enabled by SMU2 [PMID 36113412]
   input: FAP1 [PMID 36113412]; FPR1 [PMID 36113412]
   occurs in: cytoplasm [PMID 36113412]
   part of: nonfunctional rRNA decay [PMID 36113412]

Gene products: FAP1, FPR1, SMU2